One subsystem of OptFlux repository model iCyn731, a genome-scale metabolic model of an organism that the file does not name: 5 reactions and 7 genes.
The model file names no subsystems; reactions are grouped by the subsystem or pathway that their identifiers have in BiGG, VMH, KEGG or MetaCyc, so a group may be only a fragment of its pathway.

reaction | equation | compartment | EC | gene rule | PMID
alcophosphamide:NAD+ oxidoreductase | NADH + H+ + Aldophosphamide <-> NAD + Alcophosphamide | cytosol | 1.1.1.1 | Cyan7425_4050 | -
2-phenyl-1,3-propanediol monocarbamate:NAD+ oxidoreductase | NAD + 2-Phenyl-1,3-propanediol monocarbamate <-> NADH + H+ + 3-Carbamoyl-2-phenylpropionaldehyde | cytosol | 1.1.1.1 | Cyan7425_4050 | -
4-hydroxy-5-phenyltetrahydro-1,3-oxazin-2-one:NAD+ oxidoreductase | NAD + 4-Hydroxy-5-phenyltetrahydro-1,3-oxazin-2-one <-> NADH + H+ + 5-Phenyl-1,3-oxazinane-2,4-dione | cytosol | 1.1.1.1 | Cyan7425_4050 | -
aldophosphamide:glutathione R-transferase | GSH + Aldophosphamide <-> H2O + 4-Glutathionyl cyclophosphamide | cytosol | 2.5.1.18 | (Cyan7425_0354 or Cyan7425_2389) and (Cyan7425_0503) and (Cyan7425_2004 or Cyan7425_2583) | -
Monoethylglycinexylidide amidohydrolase | H2O + Monoethylglycinexylidide <-> H+ + 2,6-DMA + N-Ethylglycine | cytosol | 3.1.1.1 | Cyan7425_4397 | -

Genes: Cyan7425_4050, Cyan7425_0354, Cyan7425_2389, Cyan7425_0503, Cyan7425_2004, Cyan7425_2583, Cyan7425_4397

Subsystem: Drug metabolism - cytochrome P450